# Methapyrilene H1-Antihistamine Immune Response Action Pathway (SMP0175092, PW176779)

Organism: Homo sapiens
Category: Metabolite Pathway / Drug Action

## Description
Methapyrilene is an H1-antihistamine. H1-antihistamines interfere with the agonist action of histamine at the H1 receptor and are administered to attenuate inflammatory process in order to treat conditions such as allergic rhinitis, allergic conjunctivitis, and urticaria. H1-antihistamines act on H1 receptors in T-cells to inhibit the immune response, in blood vessels to constrict dilated blood vessels, and in smooth muscles of lungs and intestines to relax those muscles. H1-antihistamines interfere with the agonist action of histamine at the H1 receptor and are administered to attenuate inflammatory process in order to treat conditions such as allergic rhinitis, allergic conjunctivitis, and urticaria. Reducing the activity of the NF-κB immune response transcription factor through the phospholipase C and the phosphatidylinositol (PIP2) signalling pathways also decreases antigen presentation and the expression of pro-inflammatory cytokines, cell adhesion molecules, and chemotactic factors. Furthermore, lowering calcium ion concentration leads to increased mast cell stability which reduces further histamine release. First-generation antihistamines readily cross the blood-brain barrier and cause sedation and other adverse central nervous system (CNS) effects (e.g. nervousness and insomnia). Second-generation antihistamines are more selective for H1-receptors of the peripheral nervous system (PNS) and do not cross the blood-brain barrier. Consequently, these newer drugs elicit fewer adverse drug reactions.

## Proteins
Nuclear factor NF-kappa-B p105 subunit (NFKB1, P19838); Inositol 1,4,5-trisphosphate receptor type 1 (ITPR1, Q14643); Protein kinase C alpha type (PRKCA, P17252); Voltage-dependent P/Q-type calcium channel subunit alpha-1A (CACNA1A, O00555); Voltage-dependent L-type calcium channel subunit beta-1 (CACNB1, Q02641); Voltage-dependent calcium channel subunit alpha-2/delta-2 (CACNA2D2, Q9NY47); Histamine H1 receptor (HRH1, P35367); Phospholipase

## Genes in the diagram
PRKCB, GNAQ, PLCB1

## Compounds and other labels in the diagram
Antigen; Calcium; diacylglycerol; Histamine; Inhibition; Inositol 1,4,5-trisphosphate; Methapyrilene; Phosphatidylinositol 4,5-bisphosphate; Protein

## References
PMID 22035879, PMID 7913608, PMID 2174351, PMID 31869110, PMID 11118617, PMID 10760467, PMID 9628581, PMID 7945203, PMID 7852357, PMID 7500840, PMID 11176968, PMID 10049321, PMID 8898206, PMID 1385409, PMID 1309651, PMID 7916667, PMID 9880589, PMID 10766861, PMID 10762351